2-(((3,5-dichlorophenyl)carbamoyl)oxy)-2-methyl-3-butenoic acid
Homo sapiens, Comparative Toxicogenomics Database, MeSH C101851

2-(((3,5-dichlorophenyl)carbamoyl)oxy)-2-methyl-3-butenoic acid results in decreased activity of protein:
- AR (PMID 11403899)

Interactions in context:
- 2-(((3,5-dichlorophenyl)carbamoyl)oxy)-2-methyl-3-butenoic acid binds to and results in decreased activity of AR protein (PMID 16417039, 16750840)
- 2-(((3,5-dichlorophenyl)carbamoyl)oxy)-2-methyl-3-butenoic acid inhibits the reaction [Dihydrotestosterone results in increased activity of AR protein] (PMID 11861974)
- 2-(((3,5-dichlorophenyl)carbamoyl)oxy)-2-methyl-3-butenoic acid binds to and results in increased activity of ESR1 protein (PMID 16750840)
- 2-(((3,5-dichlorophenyl)carbamoyl)oxy)-2-methyl-3-butenoic acid binds to and results in increased activity of ESR2 protein (PMID 16750840)
- 2-(((3,5-dichlorophenyl)carbamoyl)oxy)-2-methyl-3-butenoic acid inhibits the reaction [Dihydrotestosterone results in increased expression of KLK3 mRNA] (PMID 35595151)
- 2-(((3,5-dichlorophenyl)carbamoyl)oxy)-2-methyl-3-butenoic acid inhibits the reaction [Dihydrotestosterone results in increased secretion of KLK3 protein] (PMID 35595151)

Effects on cell and tissue processes:
- 2-(((3,5-dichlorophenyl)carbamoyl)oxy)-2-methyl-3-butenoic acid results in increased cellular metabolic process, in Prostate, Cell Line, Tumor (PMID 35595151)
